artemisinic alcohol (cpd24790) in ModelSEED biochemistry

formula C15H24O, charge 0, mass 220.0; SMILES C=C(CO)[C@@H]1CC[C@@H](C)[C@@H]2CCC(C)=C[C@@H]21; InChIKey CZSSHKCZSDDOAH-UNQGMJICSA-N

Synonyms: (+)-artemisinic alcohol; 2-[(1R,4R,4aS,8aR)-4,7-dimethyl-1,2,3,4,4a,5,6,8a-octahydronaphthalen-1-yl]prop-2-en-1-ol; amorpha-4,11-diene-12-ol

KEGG C20307; MetaCyc CPD-7556; ChEBI 64783

Formed in:
- NADPH + O2 + H+ + Amorpha-4,11-diene => H2O + NADP + artemisinic alcohol (rxn24580, EC 1.14.13.-, 1.14.13.158)
- O2 + Amorpha-4,11-diene + Reduced flavin <=> H2O + H+ + Flavin + artemisinic alcohol (rxn40588)
- O2 + Amorpha-4,11-diene + reduced [NADPH--hemoprotein reductase] <=> H2O + H+ + artemisinic alcohol + oxidized [NADPH--hemoprotein reductase] (rxn50130)
Consumed in:
- NADPH + O2 + H+ + artemisinic alcohol => 2 H2O + NADP + artemisinic aldehyde (rxn24581, EC 1.14.13.-)
- O2 + Reduced flavin + artemisinic alcohol <=> 2 H2O + H+ + Flavin + artemisinic aldehyde (rxn46437)
- O2 + artemisinic alcohol + reduced [NADPH--hemoprotein reductase] <=> 2 H2O + H+ + artemisinic aldehyde + oxidized [NADPH--hemoprotein reductase] (rxn50131)
- NAD + artemisinic alcohol <=> NADH + H+ + artemisinic aldehyde (rxn54917)